A lipid-related gene of Danio rerio (LIPID MAPS Proteome Database).

GO function: magnesium ion binding (IEA); phosphatidylinositol-3,4,5-trisphosphate 3-phosphatase activity (IEA); phosphatidylinositol-3,4-bisphosphate 3-phosphatase activity (IEA); protein tyrosine phosphatase activity (IEA); protein tyrosine/serine/threonine phosphatase activity (IEA)
GO process: inositol phosphate dephosphorylation (IEA); negative regulation of cell migration (IEA); negative regulation of cell proliferation (IEA); negative regulation of focal adhesion assembly (IEA); negative regulation of protein kinase B signaling (IEA); phosphatidylinositol dephosphorylation (IEA); regulation of protein stability (IEA)
Domains: Bifunctional phosphatidylinositol trisphosphate phosphatase/dual specificity phosphatase PTEN; C2 domain; Dual specificity phosphatase, catalytic domain; Protein-tyrosine phosphatase, active site; Protein-tyrosine phosphatase-like; Tensin phosphatase, C2 domain; Tensin phosphatase, lipid phosphatase domain

The entry described above is ptenb, phosphatase and tensin homolog B (Danio rerio).